CEMIP2 (Homo sapiens): relations recorded in Comparative Toxicogenomics Database
Pathway Commons computed the links between genes from records about chemicals. Many just mean that two genes share a chemical or a treatment in the cited papers.

CEMIP2 has its expression controlled by EGF [PMID 24758408]; FGF2 [PMID 37664457]; INS [PMID 28628672]; NOG [PMID 27188386].
CEMIP2 is affected by (-)-epigallocatechin 3-gallate [PMID 22079256]; 17beta-estradiol [PMID 24758408, 31614463]; 2,2',4,4'-Tetrabromodiphenyl ether [PMID 19095052]; 2,3,7,8-tetrachlorodibenzodioxine [PMID 19770486, 21215274, 21632981, 34747641]; 2-deoxy-D-glucose [PMID 33770205]; 3-isobutyl-1-methyl-7H-xanthine [PMID 28628672]; FR900359 [PMID 37730182]; N(alpha)-methyl-L-tryptophan [PMID 31054353]; acrolein [PMID 32699268]; alpha-pinene [PMID 32699268]; antimycin A [PMID 33512557]; benzo[a]pyrene [PMID 21632981, 21871943, 22316170, 26238291, 27901495, 30453624 and 1 more]; benzo[a]pyrene diol epoxide I [PMID 26238291]; bisphenol A [PMID 28628672]; bleomycin A2 [PMID 33770205]; butan-1-ol [PMID 29432896]; cadmium atom [PMID 35301059]; carbamazepine [PMID 25979313]; cisplatin [PMID 27392435]; copper(II) sulfate [PMID 19549813]; cyclosporin A [PMID 20106945, 22147139, 25562108]; deguelin [PMID 33512557]; dexamethasone [PMID 28628672]; dioxygen [PMID 24236059]; dorsomorphin [PMID 27188386].
CEMIP2 is affected by doxorubicin [PMID 29803840]; folic acid [PMID 21867686, 25629700]; formaldehyde [PMID 20655997, 23649840]; gold molecular entity [PMID 34973136]; hydroxyurea [PMID 33770205]; indometacin [PMID 28628672]; ivermectin [PMID 32959892]; methylmercury chloride [PMID 28001369]; nickel atom [PMID 24768652, 25583101]; ozone [PMID 32699268]; phenylmercury acetate [PMID 26272509, 27188386]; potassium chromate [PMID 22079256]; quercetin [PMID 21632981]; rotenone [PMID 28374803, 29955902, 33512557]; tebufenpyrad [PMID 33512557]; temozolomide [PMID 31758290]; trichostatin A [PMID 24935251, 26272509, 27188386, 33770205]; urethane [PMID 28818685]; valproic acid [PMID 23179753, 24383497, 26272509, 27188386, 29427782]; volatile organic compound [PMID 32699268]; vorinostat [PMID 27188386].